SLC39A4 (solute carrier family 39 member 4)
Homo sapiens, PhosphoSitePlus regulatory sites

Protein type: Membrane protein, integral; Membrane protein, multi-pass; Transporter; Transporter, SLC family
UniProt: Q6P5W5

Modified sites with a known effect (1):
- K463 ubiquitylation: PSELRQPkPPHEGSR | domain Zip | function: protein degradation | note: zinc-induced degradation, but not zinc-dependent endocytosis | PMID 32348750
